# Biotin biosynthesis, BioU pathway, pimeloyl-ACP/CoA => biotin
KEGG module M00950
Class: Pathway modules > Metabolism of cofactors and vitamins > Cofactor and vitamin metabolism

## Reaction steps
Step 1: Pimeloyl-[acyl-carrier protein] => 8-Amino-7-oxononanoate. Pimeloyl-[acyl-carrier protein] + L-Alanine <=> 8-Amino-7-oxononanoate + Acyl-carrier protein + CO2 (R10124, EC 2.3.1.47); catalysed by 8-amino-7-oxononanoate synthase (bioF, K00652). Genes: Arabidopsis BIOF; E. coli bioF.
Step 2: New starting compound: Pimeloyl-CoA => 8-Amino-7-oxononanoate. Pimeloyl-CoA + L-Alanine <=> 8-Amino-7-oxononanoate + CoA + CO2 (R03210, EC 2.3.1.47); catalysed by 8-amino-7-oxononanoate synthase (bioF, K00652). Genes: Arabidopsis BIOF; E. coli bioF.
Step 3: 8-Amino-7-oxononanoate => 8-Amino-7-(carboxyamino)nonanoate. 8-Amino-7-oxononanoate + Protein lysine + CO2 <=> 8-Amino-7-(carboxyamino)nonanoate + [Protein]-(S)-2-amino-6-oxohexanoate (R12935, EC 2.6.1.121); catalysed by 8-amino-7-oxononanoate carboxylating dehydrogenase (bioU, K25570).
Step 4: 8-Amino-7-(carboxyamino)nonanoate => Dethiobiotin. 8-Amino-7-(carboxyamino)nonanoate + ATP <=> Dethiobiotin + ADP + Orthophosphate (R12934, EC 6.3.3.3); catalysed by dethiobiotin synthetase (bioD, K01935). Genes: budding yeast BIO4; E. coli bioD, bidA.
Step 5: Dethiobiotin => Biotin. Dethiobiotin + Sulfur donor + 2 S-Adenosyl-L-methionine + 2 e- + 2 H+ <=> Biotin + 2 L-Methionine + 2 5'-Deoxyadenosine (R01078, EC 2.8.1.6); catalysed by biotin synthase (bioB, K01012). Genes: budding yeast BIO2; Arabidopsis BIO2; E. coli bioB.

## Required orthologs, block by block
Step 1: 8-amino-7-oxononanoate synthase (bioF, K00652)
Step 2: 8-amino-7-oxononanoate carboxylating dehydrogenase (bioU, K25570)
Step 3: dethiobiotin synthetase (bioD, K01935)
Step 4: biotin synthase (bioB, K01012)

## Logical definition
K00652 K25570 K01935 K01012

## Pathways
Biotin metabolism (map00780)
Metabolic pathways (map01100)
Biosynthesis of cofactors (map01240)

## References
Sakaki K et al. A suicide enzyme catalyzes multiple reactions for biotin biosynthesis in cyanobacteria. Nat Chem Biol 16:415-422 (2020) PMID:32042199
